OXSM (Homo sapiens): relations recorded in Comparative Toxicogenomics Database
Pathway Commons computed the links between genes from records about chemicals. Many just mean that two genes share a chemical or a treatment in the cited papers.

OXSM has its expression controlled by PPARA [PMID 19710929].
OXSM is affected by (-)-epigallocatechin 3-gallate [PMID 22079256]; CGP 52608 [PMID 28238834]; FR900359 [PMID 37730182]; Lactic Acid [PMID 30851411]; aflatoxin B1 [PMID 27153756]; amiodarone [PMID 19774075]; benzene [PMID 19162166]; bisphenol F [PMID 34186270]; cadmium dichloride [PMID 25596134]; carbamazepine [PMID 25979313]; chloroacetaldehyde [PMID 25596134]; cidofovir anhydrous [PMID 25596134]; cisplatin [PMID 25596134]; copper(II) sulfate [PMID 19549813]; cyclosporin A [PMID 25562108, 25596134]; dicrotophos [PMID 28302478]; dioxygen [PMID 25596134]; formaldehyde [PMID 20655997]; iron dichloride [PMID 35984750]; paracetamol [PMID 25704631]; pirinixic acid [PMID 19710929]; potassium chromate [PMID 22079256]; sunitinib [PMID 31533062]; urethane [PMID 28818685]; valproic acid [PMID 29501571].
OXSM is in a complex with RORA.